Data on one enzyme class from the literature (BRENDA) (part 1 of 6)

Colby, J.; Stirling, D.I.; Dalton, H. The soluble methane mono-oxygenase of Methylococcus capsulatus (Bath). Its ability to oxygenate n-alkanes, n-alkenes, ethers, and alicyclic, aromatic and heterocyclic compounds (1977), Biochem. J., 165, 395-402.
Organisms: Methylococcus capsulatus, Methylococcus capsulatus Bath
Substrates and products: 1-butene + NAD(P)H + O2 -> 1,2-epoxybutane + NAD(P)+ + H2O [Methylococcus capsulatus]; benzene + NAD(P)H + H+ + O2 -> phenol + hydroquinone + NAD(P)+ + H2O [Methylococcus capsulatus]; butane + NAD(P)H + O2 -> 1-butanol + 2-butanol + NAD(P)+ + H2O [Methylococcus capsulatus]; cis-2-butene + NAD(P)H + O2 -> cis-2,3-epoxybutane + cis-2-buten-1-ol + 2-butanone + NAD(P)+ + H2O [Methylococcus capsulatus, Methylococcus capsulatus Bath]; CO + NAD(P)H + O2 -> CO2 + NAD(P)+ + H2O [Methylococcus capsulatus, Methylococcus capsulatus Bath]; cyclohexane + NAD(P)H + O2 -> cyclohexanol + NAD(P)+ + H2O [Methylococcus capsulatus]; diethyl ether + NAD(P)H + O2 -> ethanol + ethanal + NAD(P)+ + H2O [Methylococcus capsulatus, Methylococcus capsulatus Bath]; dimethyl ether + NAD(P)H + O2 -> methanol + formaldehyde + NAD(P)+ + H2O [Methylococcus capsulatus]; ethane + NAD(P)H + O2 -> ethanol + NAD(P)+ + H2O [Methylococcus capsulatus]; ethene + NAD(P)H + O2 -> epoxyethane + NAD(P)+ + H2O [Methylococcus capsulatus]; heptane + NAD(P)H + O2 -> 1-heptanol + 2-heptanol + NAD(P)+ + H2O [Methylococcus capsulatus]; hexane + NAD(P)H + O2 -> 1-hexanol + 2-hexanol + NAD(P)+ + H2O [Methylococcus capsulatus]; methane + NAD(P)H + O2 -> methanol + NAD(P)+ + H2O [Methylococcus capsulatus, Methylococcus capsulatus Bath]; very non-specific oxygenase [Methylococcus capsulatus, Methylococcus capsulatus Bath]; octane + NAD(P)H + O2 -> 1-octanol + 2-octanol + NAD(P)+ + H2O [Methylococcus capsulatus]; pentane + NAD(P)H + O2 -> 1-pentanol + 2-pentanol + NAD(P)+ + H2O [Methylococcus capsulatus]; phenylalanine + NAD(P)H + O2 -> tyrosine + NAD(P)+ + H2O [Methylococcus capsulatus]; propane + NAD(P)H + O2 -> 1-propanol + 2-propanol + NAD(P)+ + H2O [Methylococcus capsulatus]; propene + NAD(P)H + O2 -> 1,2-epoxypropane + NAD(P)+ + H2O [Methylococcus capsulatus]; pyridine + NAD(P)H + O2 -> pyridine N-oxide + NAD(P)+ + H2O [Methylococcus capsulatus]; styrene + NAD(P)H + O2 -> styrene epoxide + NAD(P)+ + H2O [Methylococcus capsulatus]; toluene + NAD(P)H + H+ + O2 -> benzyl alcohol + p-cresol + NAD(P)+ + H2O [Methylococcus capsulatus]; trans-2-butene + NAD(P)H + O2 -> trans-2,3-epoxybutane + trans-2-buten-1-ol + NAD(P)+ + H2O [Methylococcus capsulatus]
Cofactors: NADH [Methylococcus capsulatus]; NADPH [Methylococcus capsulatus]
Specific activity: overview [Methylococcus capsulatus]
Localisation: cytoplasm [Methylococcus capsulatus]

Tonge, G.M.; Harrison, D.E.F.; Higgins, I.J. Purification and properties of the methane mono-oxygenase enzyme system from Methylosinus trichosporium OB3b (1977), Biochem. J., 161, 333-344.
Organisms: Methylosinus trichosporium
Substrates and products: butane + NAD(P)H + O2 -> 1-butanol + 2-butanol + NAD(P)+ + H2O; CO + NAD(P)H + O2 -> CO2 + NAD(P)+ + H2O; dimethyl ether + NAD(P)H + O2 -> methanol + formaldehyde + NAD(P)+ + H2O (no activity); ethane + NAD(P)H + O2 -> ethanol + NAD(P)+ + H2O; methane + NAD(P)H + O2 -> methanol + NAD(P)+ + H2O; propane + NAD(P)H + O2 -> 1-propanol + 2-propanol + NAD(P)+ + H2O
Cofactors: cytochrome c (one of three protein components is a soluble CO-binding cytochrome c); NADH; NADPH
Metals and ions: Cu2+ (copper-containing protein component contains one copper atom per molecule); Cu2+ (cytochrome component contains 0.3-0.8 atoms copper per molecule); Iron (cytochrome component contains 1 atom iron per molecule)
Inhibitors (-): 2,4-Dichloro-(6-phenylphenoxy)ethylamine hydrochloride; 2,4-Dichloro-(6-phenylphenoxy)ethyldiethylamine; 2-mercaptoethanol; 3-Amino-1,2,4-triazole; Allylthiourea; Dimercaptopropanol; dithiothreitol; KCN; o-phenanthroline; SKF 525A; Thioacetamide; Thiosemicarbazide; Thiourea
KM: 0.066 mM for methane
Specific activity: 6 µmol/min/mg
Subunits: see under molecular weight for the size of the protein components; enzyme system consists of 3 protein components A, B, C; 3 components: 1 soluble CO-binding cytochrome c, 1 copper-containing protein, and 1 small protein, SDS-PAGE; component A is a hydroxylase
Molecular weight: see under subunits: molecular weights of the subunits of components; 3 components: 1 soluble CO-binding cytochrome c, 1 copper-containing protein, and 1 small protein, SDS-PAGE; enzyme system consists of 3 protein components A, B, C; 9400 Da (component: small protein, native PAGE); 13000 Da (component: CO-binding cytochrome c, native PAGE); 47000 Da (component: copper-containing protein, native PAGE)
pH optimum: 6.9-7
pH range: 6.4-7.4 (pH 6.4: about 20% of activity maximum, pH 7.4: about 25% of activity maximum)
Stability: no component of the enzyme is stable to freezing
Purification: 3 components: a soluble CO-binding cytochrome c, a copper-containing protein, another small protein

Stirling, D.I.; Dalton, H. Properties of the methane mono-oxygenase from extracts of Methylosinus trichosporium OB3b and evidence for its similarity to the enzyme from Methylococcus capsulatus (Bath) (1979), Eur. J. Biochem., 96, 205-212.
Organisms: Methylococcus capsulatus, Methylococcus capsulatus Bath, Methylosinus trichosporium
Substrates and products: methane + NAD(P)H + O2 -> methanol + NAD(P)+ + H2O [Methylococcus capsulatus, Methylosinus trichosporium, Methylococcus capsulatus Bath]; propene + NAD(P)H + O2 -> 1,2-epoxypropane + NAD(P)+ + H2O [Methylococcus capsulatus, Methylosinus trichosporium, Methylococcus capsulatus Bath]
Cofactors: NADH [Methylococcus capsulatus, Methylosinus trichosporium]
Inhibitors (-): 2,4-Dichloro-(6-phenylphenoxy)ethylamine hydrochloride (no inhibition) [Methylosinus trichosporium]; 8-hydroxyquinoline [Methylosinus trichosporium]; Acetylene [Methylococcus capsulatus, Methylosinus trichosporium]
Localisation: cytoplasm [Methylococcus capsulatus, Methylosinus trichosporium]
Subunits: see under molecular weight for the size of the protein components [Methylococcus capsulatus, Methylosinus trichosporium]; enzyme system consists of 3 protein components A, B, C [Methylococcus capsulatus, Methylosinus trichosporium]; component A is a hydroxylase [Methylococcus capsulatus, Methylosinus trichosporium]
Molecular weight: see under subunits: molecular weights of the subunits of components [Methylococcus capsulatus, Methylosinus trichosporium]; enzyme system consists of 3 protein components A, B, C [Methylococcus capsulatus, Methylosinus trichosporium]
Stability: instability of enzyme in crude extract [Methylococcus capsulatus, Methylosinus trichosporium]

Pilkington, S.J.; Dalton, H. Soluble methane monooxygenase from Methylococcus capsulatus Bath (1990), Methods Enzymol., 188, 181-190.
Organisms: Methylococcus capsulatus, Methylococcus capsulatus Bath
Reaction and mechanism: methane + NAD(P)H + H+ + O2 = methanol + NAD(P)+ + H2O (mechanism) [Methylococcus capsulatus]
Natural substrates and products: methane + NAD(P)H + O2 -> methanol + NAD(P)+ + H2O (initial step in the assimilation of methane in bacteria that grow with methane as sole carbon and energy source) [Methylococcus capsulatus, Methylococcus capsulatus Bath]
Substrates and products: ammonia + NAD(P)H + O2 -> hydroxylamine + NAD(P)+ + H2O [Methylococcus capsulatus]; benzene + NAD(P)H + H+ + O2 -> phenol + hydroquinone + NAD(P)+ + H2O [Methylococcus capsulatus]; chloromethane + NAD(P)H + O2 -> formaldehyde + NAD(P)+ + H2O + ? [Methylococcus capsulatus]; CO + NAD(P)H + O2 -> CO2 + NAD(P)+ + H2O [Methylococcus capsulatus, Methylococcus capsulatus Bath]; cyclohexane + NAD(P)H + O2 -> cyclohexanol + NAD(P)+ + H2O [Methylococcus capsulatus]; dichloromethane + NAD(P)H + O2 -> CO + Cl- + NAD(P)+ + H2O [Methylococcus capsulatus]; dimethyl ether + NAD(P)H + O2 -> methanol + formaldehyde + NAD(P)+ + H2O [Methylococcus capsulatus, Methylococcus capsulatus Bath]; ethane + NAD(P)H + O2 -> ethanol + NAD(P)+ + H2O [Methylococcus capsulatus]; ethene + NAD(P)H + O2 -> epoxyethane + NAD(P)+ + H2O [Methylococcus capsulatus]; hexane + NAD(P)H + O2 -> 1-hexanol + 2-hexanol + NAD(P)+ + H2O [Methylococcus capsulatus]; methane + NAD(P)H + O2 -> methanol + NAD(P)+ + H2O [Methylococcus capsulatus, Methylococcus capsulatus Bath]; naphthalene + NAD(P)H + O2 -> alpha-naphthol + beta-naphthol + NAD(P)+ + H2O [Methylococcus capsulatus]; styrene + NAD(P)H + O2 -> styrene epoxide + NAD(P)+ + H2O [Methylococcus capsulatus, Methylococcus capsulatus Bath]; trans-2-butene + NAD(P)H + O2 -> trans-2,3-epoxybutane + trans-2-buten-1-ol + NAD(P)+ + H2O [Methylococcus capsulatus]; trichloromethane + NAD(P)H + O2 -> CO2 + Cl- + NAD(P)+ + H2O [Methylococcus capsulatus]
Cofactors: FAD (protein C, reductase component: contains 1 mol FAD per mol protein) [Methylococcus capsulatus]; NADH (preferred) [Methylococcus capsulatus]; NADPH [Methylococcus capsulatus]
Metals and ions: Iron (protein A, hydroxylase component: contains a binuclear iron center) [Methylococcus capsulatus]; Iron (protein C, reductase component: contains 1 [Fe2-S2]) [Methylococcus capsulatus]
Inhibitors (-): Acetylene [Methylococcus capsulatus]
KM: 0.003 mM for methane [Methylococcus capsulatus]; 0.0168 mM for O2 [Methylococcus capsulatus]; 0.0558 mM for NADH (with methane) [Methylococcus capsulatus]
Specific activity: 0.265 µmol/min/mg (protein A after reconstitution of iron) [Methylococcus capsulatus]; 6 µmol/min/mg (purified protein C) [Methylococcus capsulatus]; 11.37 µmol/min/mg (purified protein B) [Methylococcus capsulatus]
Localisation: cytoplasm (enzyme from cells grown under conditions of low copper availability) [Methylococcus capsulatus]
Subunits: protein A: 2 * 54000-60630, alpha+ 2 * 42000-44720, beta + 2 * 17000-19840, gamma [Methylococcus capsulatus]; see under molecular weight for the size of the protein components [Methylococcus capsulatus]; enzyme system consists of 3 protein components A, B, C [Methylococcus capsulatus]; component A is a hydroxylase [Methylococcus capsulatus]
Molecular weight: see under subunits: molecular weights of the subunits of components [Methylococcus capsulatus]; enzyme system consists of 3 protein components A, B, C [Methylococcus capsulatus]; 17000 Da (component: protein B, gel filtration) [Methylococcus capsulatus]; 38000-38550 Da (component: protein C, gel filtration) [Methylococcus capsulatus]; 220000 Da (component: protein A, gel filtration) [Methylococcus capsulatus]
Temperature optimum: 45 °C (assay at) [Methylococcus capsulatus]
Stability: protein A unstable to successive freezing and thawing [Methylococcus capsulatus]; protein B, in crude form requires addition of protease inhibitor phenylmethylsulfonyl fluoride [Methylococcus capsulatus]; protein C requires presence of thiol protective agent, e.g. sodium thioglycolate throughout purification [Methylococcus capsulatus]

Fox, B.G.; Froland, W.A.; Jollie, D.R.; Lipscomb, J.D. Methane monooxygenase from Methylosinus trichosporium OB3b (1990), Methods Enzymol., 188, 191-202.
Organisms: Methylosinus trichosporium
Natural substrates and products: methane + NAD(P)H + O2 -> methanol + NAD(P)+ + H2O
Substrates and products: furan + NAD(P)H + O2 -> ?; propene + NAD(P)H + O2 -> 1,2-epoxypropane + NAD(P)+ + H2O
Cofactors: FAD (protein C, reductase component: contains 1 mol FAD per mol protein); NADH
Metals and ions: Iron (4.3 mol Fe per mol enzyme); Iron (2 mol Fe per mol enzyme)
KM: 0.025 mM for methane; 0.035 mM for furan; 0.05 mM for NADH
kcat: 3.7 s-1 for methane; 4.4 s-1 for Propene; 7.6 s-1 for furan
Specific activity: 26.1 µmol/min/mg (purified enzyme, substrate propene)
Subunits: component A: 2 * 54400 alpha, 2 * 43000 beta + 2 * 22700 gamma, sedimentation velocity, SDS-PAGE, amino acid analysis; see under molecular weight for the size of the protein components; enzyme system consists of 3 protein components A, B, C; component A is a hydroxylase
Molecular weight: see under subunits: molecular weights of the subunits of components; enzyme system consists of 3 protein components A, B, C; 15100 Da (component B, gel filtration); 22700 Da (component A: 2 * 54400 alpha, 2 * 43000 beta + 2 * 22700 gamma, sedimentation velocity, SDS-PAGE, amino acid analysis); 38300-38400 Da (component C: reductase, gel filtration); 43000 Da (component A: 2 * 54400 alpha, 2 * 43000 beta + 2 * 22700 gamma, sedimentation velocity, SDS-PAGE, amino acid analysis); 54400 Da (component A: 2 * 54400 alpha, 2 * 43000 beta + 2 * 22700 gamma, sedimentation velocity, SDS-PAGE, amino acid analysis); 241000-246000 Da (protein A hydroxylase, gel filtration)
pH optimum: 7.5 (furan, propene)
Storage: -80°C, more than 1 year
Purification: improved purification protocol using stabilizing agents

Pilkington, S.J.; Dalton, H. Purification and characterization of the soluble methane monooxygenase from Methylosinus sporium 5 demonstrates the highly conserved nature of this enzyme in methanotrophs (1991), FEMS Microbiol. Lett., 78, 103-108.
Organisms: Methylosinus sporium, Methylosinus sporium 5
Substrates and products: methane + NAD(P)H + O2 -> methanol + NAD(P)+ + H2O [Methylosinus sporium, Methylosinus sporium 5]
Cofactors: FAD (protein C, reductase component: contains 1 mol FAD per mol protein) [Methylosinus sporium]; NADH [Methylosinus sporium]
Metals and ions: Iron (2.1 mol Fe per mol enzyme) [Methylosinus sporium]; Iron (1 mol Fe per mol enzyme) [Methylosinus sporium]
Specific activity: 0.185 µmol/min/mg (component A) [Methylosinus sporium]; 17.5 µmol/min/mg (component C) [Methylosinus sporium]
Localisation: cytoplasm [Methylosinus sporium]
Subunits: component A: 2 * 56000 alpha + 2 * 40000 beta + 2 * 20000 gamma, SDS-PAGE [Methylosinus sporium]; see under molecular weight for the size of the protein components [Methylosinus sporium]; enzyme system consists of 3 protein components A, B, C [Methylosinus sporium]
Molecular weight: see under subunits: molecular weights of the subunits of components [Methylosinus sporium]; enzyme system consists of 3 protein components A, B, C [Methylosinus sporium]; 20000 Da (component A: 2 * 56000 alpha + 2 * 40000 beta + 2 * 20000 gamma, SDS-PAGE) [Methylosinus sporium]; 40000 Da (component C acceptor reductase) [Methylosinus sporium]; 56000 Da (component A: 2 * 56000 alpha + 2 * 40000 beta + 2 * 20000 gamma, SDS-PAGE) [Methylosinus sporium]; 220000 Da (component A: hydroxylase, gel filtration) [Methylosinus sporium]
Purification: protein A and C [Methylosinus sporium]

Patel, R.N.; Savas, J.C. Purification and properties of the hydroxylase component of methane monooxygenase (1987), J. Bacteriol., 169, 2313-2317.
Organisms: Methylobacterium sp.
Substrates and products: methane + NAD(P)H + O2 -> methanol + NAD(P)+ + H2O
Cofactors: NADH
Metals and ions: Iron (2.8 mol Fe per mol protein); Zn2+ (component A, hydroxylase component: contains 0.5 mol zinc per mol protein)
Specific activity: 0.208 µmol/min/mg (purified component A hydroxylase)
Subunits: component A: 2 * 55000 alpha + 2 * 40000 beta + 2 * 20000 gamma, SDS-PAGE; see under molecular weight for the size of the protein components; enzyme system consists of 3 protein components A, B, C
Molecular weight: see under subunits: molecular weights of the subunits of components; enzyme system consists of 3 protein components A, B, C; 20000 Da (component A: 2 * 55000 alpha + 2 * 40000 beta + 2 * 20000 gamma, SDS-PAGE); 40000 Da (component A: 2 * 55000 alpha + 2 * 40000 beta + 2 * 20000 gamma, SDS-PAGE); 55000 Da (component A: 2 * 55000 alpha + 2 * 40000 beta + 2 * 20000 gamma, SDS-PAGE); 220000 Da (component A: hydroxylase, gel filtration)
Purification: hydroxylase component

Lund, J.; Dalton, H. Further characterisation of the FAD and Fe2S2 redox centres of component C, the NADH:acceptor reductase of the soluble methane monooxygenase of Methylococcus capsulatus (Bath) (1985), Eur. J. Biochem., 147, 291-296.
Organisms: Methylococcus capsulatus, Methylococcus capsulatus Bath
Substrates and products: methane + NAD(P)H + O2 -> methanol + NAD(P)+ + H2O [Methylococcus capsulatus, Methylococcus capsulatus Bath]
Cofactors: FAD (characterization of FAD redox centre of component C) [Methylococcus capsulatus]; NADH [Methylococcus capsulatus]
Metals and ions: Cu2+ (copper genetically regulates the enzyme activity of the soluble and membrane-bound form) [Methylococcus capsulatus]; Iron (characterization of [Fe2-S2] redox centre of component C) [Methylococcus capsulatus]

Green, J.; Prior, S.D.; Dalton, H. Copper ions as inhibitors of protein C of soluble methane monooxygenase of Methylococcus capsulatus (Bath) (1985), Eur. J. Biochem., 153, 137-144.
Organisms: Methylococcus capsulatus, Methylococcus capsulatus Bath
Substrates and products: methane + NAD(P)H + O2 -> methanol + NAD(P)+ + H2O [Methylococcus capsulatus, Methylococcus capsulatus Bath]
Cofactors: NADH [Methylococcus capsulatus]
Metals and ions: Cu2+ (copper genetically regulates the enzyme activity of the soluble and membrane-bound form) [Methylococcus capsulatus]
Inhibitors (-): Ag+ [Methylococcus capsulatus]; Cd2+ (soluble enzyme form more than the membrane-bound form) [Methylococcus capsulatus]; Cu+ (soluble enzyme form sMMO) [Methylococcus capsulatus]; Cu2+ (soluble enzyme form, sMMO) [Methylococcus capsulatus]; Fe2+ (slightly, membrane-bound enzyme form) [Methylococcus capsulatus]; Fe3+ (slightly, soluble enzyme form sMMO) [Methylococcus capsulatus]; Zn2+ [Methylococcus capsulatus]
Specific activity: 0.1 µmol/min/mg (about, all 3 components individually) [Methylococcus capsulatus]
Localisation: cytoplasm [Methylococcus capsulatus]

Green, J.; Dalton, H. Protein B of soluble methane monooxygenase from Methylococcus capsulatus (Bath). A novel regulatory protein of enzyme activity (1985), J. Biol. Chem., 260, 15795-15801.
Organisms: Methylococcus capsulatus, Methylococcus capsulatus Bath
Substrates and products: methane + NAD(P)H + O2 -> methanol + NAD(P)+ + H2O [Methylococcus capsulatus, Methylococcus capsulatus Bath]
Cofactors: NADH [Methylococcus capsulatus]
Metals and ions: Ni2+ (protein B contains 0.04 mol Ni2+ per mol protein) [Methylococcus capsulatus]
Specific activity: 7.3 µmol/min/mg (protein B) [Methylococcus capsulatus]
Temperature optimum: 45 °C (assay at, protein B) [Methylococcus capsulatus]
pH stability: 6-7 (protein B, stable, rapid loss of activity above and below) [Methylococcus capsulatus]
Thermal stability: 45 °C (protein B, half-life: 10.2 min) [Methylococcus capsulatus]
Stability: protein B stable to successive freezing and thawing [Methylococcus capsulatus]
Purification: protein B [Methylococcus capsulatus]

Woodland, M.P.; Dalton, H. Purification and characterization of component A of the methane monooxygenase from Methylococcus capsulatus (Bath) (1984), J. Biol. Chem., 259, 53-59.
Organisms: Methylococcus capsulatus, Methylococcus capsulatus Bath
Substrates and products: methane + NAD(P)H + O2 -> methanol + NAD(P)+ + H2O [Methylococcus capsulatus, Methylococcus capsulatus Bath]
Cofactors: NADH [Methylococcus capsulatus]
Metals and ions: Iron (2.3 mol Fe per mol protein) [Methylococcus capsulatus]; Zn2+ (0.2-0.5 mol zinc per mol protein) [Methylococcus capsulatus]
Specific activity: 0.072 µmol/min/mg (component A) [Methylococcus capsulatus]
Subunits: component A: 2 * 54000 alpha + 2 * 42000 beta + 2 * 17000 gamma, SDS-PAGE and analytical ultracentrifugation [Methylococcus capsulatus]
Molecular weight: see under subunits: molecular weights of the subunits of components [Methylococcus capsulatus]; 17000 Da (component A: 2 * 54000 alpha + 2 * 42000 beta + 2 * 17000 gamma, SDS-PAGE and analytical ultracentrifugation) [Methylococcus capsulatus]; 42000 Da (component A: 2 * 54000 alpha + 2 * 42000 beta + 2 * 17000 gamma, SDS-PAGE and analytical ultracentrifugation) [Methylococcus capsulatus]; 54000 Da (component A: 2 * 54000 alpha + 2 * 42000 beta + 2 * 17000 gamma, SDS-PAGE and analytical ultracentrifugation) [Methylococcus capsulatus]; 210000 Da (component A, analytical ultracentrifugation) [Methylococcus capsulatus]
Storage: -20°C, 50% glycerol, component A, stable for several weeks [Methylococcus capsulatus]
Purification: component A [Methylococcus capsulatus]

Dalton, H.; Smith, D.D.S.; Pilkington, S.J. Towards a unified mechanism of biological methane oxidation (1990), FEMS Microbiol. Lett., 87, 201-208.
Organisms: Methylobacterium sp., Methylosinus trichosporium, Methylococcus capsulatus, Methylococcus capsulatus Bath
Reaction and mechanism: methane + NAD(P)H + H+ + O2 = methanol + NAD(P)+ + H2O (mechanism) [Methylococcus capsulatus, Methylosinus trichosporium, Methylobacterium sp.]
Substrates and products: methane + NAD(P)H + O2 -> methanol + NAD(P)+ + H2O [Methylococcus capsulatus, Methylosinus trichosporium, Methylobacterium sp., Methylococcus capsulatus Bath]
Cofactors: FAD (protein C, reductase component: contains 1 mol FAD per mol protein) [Methylococcus capsulatus, Methylosinus trichosporium]; component B has no prosthetic group [Methylococcus capsulatus]; NADH [Methylococcus capsulatus, Methylosinus trichosporium, Methylobacterium sp.]
Metals and ions: Iron [Methylosinus trichosporium, Methylobacterium sp.]; Iron (protein C, reductase component: contains 1 [Fe2-S2]) [Methylococcus capsulatus]
Localisation: cytoplasm [Methylococcus capsulatus, Methylosinus trichosporium, Methylobacterium sp.]
Subunits: enzyme system consists of 3 protein components A, B, C [Methylococcus capsulatus, Methylosinus trichosporium, Methylobacterium sp.]; structure, review [Methylococcus capsulatus]; component A is a hydroxylase [Methylococcus capsulatus, Methylosinus trichosporium]
Molecular weight: enzyme system consists of 3 protein components A, B, C [Methylococcus capsulatus, Methylosinus trichosporium, Methylobacterium sp.]; structure, review [Methylococcus capsulatus]

Fox, B.G.; Liu, Y.; Dege, J.E.; Lipscomb, J.D. Complex formation between the protein components of methane monooxygenase from Methylosinus trichosporium OB3b. Identification of sites of component interaction (1991), J. Biol. Chem., 266, 540-550.
Organisms: Methylosinus trichosporium
Reaction and mechanism: methane + NAD(P)H + H+ + O2 = methanol + NAD(P)+ + H2O (kinetic model of protein component interaction)
Substrates and products: methane + NAD(P)H + O2 -> methanol + NAD(P)+ + H2O
Cofactors: NADH; NADPH
Subunits: complex formation of protein components; enzyme system consists of 3 protein components A, B, C; component A is a hydroxylase
Molecular weight: complex formation of protein components; enzyme system consists of 3 protein components A, B, C

Rataj, M.J.; Kauth, J.E.; Donnelly, M.I. Oxidation of deuterated compounds by high specific activity methane monooxygenase from Methylosinus trichosporium. Mechanistic implications (1991), J. Biol. Chem., 266, 18684-18690.
Organisms: Methylosinus trichosporium
Reaction and mechanism: methane + NAD(P)H + H+ + O2 = methanol + NAD(P)+ + H2O (mechanism)
Substrates and products: 1-butene + NAD(P)H + O2 -> 1,2-epoxybutane + NAD(P)+ + H2O; benzene + NAD(P)H + H+ + O2 -> phenol + NAD(P)+ + H2O; cis-2-butene + NAD(P)H + O2 -> cis-2,3-epoxybutane + cis-2-buten-1-ol + 2-butanone + NAD(P)+ + H2O; cyclohexane + NAD(P)H + O2 -> cyclohexanol + NAD(P)+ + H2O; cyclohexene + NAD(P)H + O2 -> epoxycyclohexane + 2-cyclohexen-1-ol + NAD(P)+ + H2O; isobutane + NAD(P)H + O2 -> 2-methyl-1-propanol + 2-methyl-2-propanol + NADP+ + H2O; isopentane + NAD(P)H + O2 -> 2-methylbutan-1-ol + 3-methylbutan-1-ol + 2-methylbutan-2-ol + 3-methylbutan-2-ol + NADP+ + H2O; methane + NAD(P)H + O2 -> methanol + NAD(P)+ + H2O; oxidation of norborneols; oxidation of deuterated compounds; propane + NAD(P)H + O2 -> 1-propanol + 2-propanol + NAD(P)+ + H2O; propene + NAD(P)H + O2 -> 1,2-epoxypropane + NAD(P)+ + H2O; toluene + NAD(P)H + H+ + O2 -> benzyl alcohol + NAD(P)+ + H2O; trans-2-butene + NAD(P)H + O2 -> trans-2,3-epoxybutane + trans-2-buten-1-ol + NAD(P)+ + H2O
Cofactors: NADH
Subunits: enzyme system consists of 3 protein components A, B, C; component A is a hydroxylase
Molecular weight: enzyme system consists of 3 protein components A, B, C

Fox, B.G.; Lipscomb, J.D. Purification of a high specific activity methane monooxygenase hydroxylase component from a type II methanotroph (1988), Biochem. Biophys. Res. Commun., 154, 165-170.
Organisms: Methylosinus trichosporium
Substrates and products: methane + NAD(P)H + O2 -> methanol + NAD(P)+ + H2O
Cofactors: NADH
Metals and ions: Iron (contains oxo-bridged binuclear iron clusters)
kcat: turnover numbers of component A
Specific activity: 0.764 µmol/min/mg (all components, substrate propene)
Subunits: enzyme system consists of 3 protein components A, B, C; component A is a hydroxylase
Molecular weight: enzyme system consists of 3 protein components A, B, C; 240000 Da (component A hydroxylase)
Temperature optimum: 30 °C (assay at, hydroxylase component)
Purification: hydroxylase component A

Colby, J.; Dalton, H. Some properties of a soluble methane mono-oxygenase from Methylococcus capsulatus strain Bath (1976), Biochem. J., 157, 495-497.
Organisms: Methylococcus capsulatus, Methylococcus capsulatus Bath
Substrates and products: bromomethane + NAD(P)H + O2 -> ? [Methylococcus capsulatus, Methylococcus capsulatus Bath]; methane + NAD(P)H + O2 -> methanol + NAD(P)+ + H2O [Methylococcus capsulatus, Methylococcus capsulatus Bath]
Cofactors: NADH [Methylococcus capsulatus]; NADPH [Methylococcus capsulatus]
Inhibitors (-): 2,3-Dimercaptopropan-1-ol [Methylococcus capsulatus]; Acriflavin [Methylococcus capsulatus]; ethyl carbamate [Methylococcus capsulatus]
Localisation: cytoplasm [Methylococcus capsulatus]
pH optimum: 6.5-7 [Methylococcus capsulatus]
Temperature optimum: 45 °C [Methylococcus capsulatus]

Green, J.; Dalton, H. Substrate specificity of soluble methane monooxygenase. Mechanistic implications (1989), J. Biol. Chem., 264, 17698-17703.
Organisms: Methylococcus capsulatus, Methylococcus capsulatus Bath
Reaction and mechanism: methane + NAD(P)H + H+ + O2 = methanol + NAD(P)+ + H2O (mechanism) [Methylococcus capsulatus]
Substrates and products: 2,3-dimethylpentane + NAD(P)H + O2 -> 3,4-dimethylpentan-2-ol + NAD(P)+ + H2O [Methylococcus capsulatus]; 2-methylpropane + NAD(P)H + O2 -> 2-methylpropan-2-ol + 2-methylpropan-1-ol + NAD(P)+ + H2O [Methylococcus capsulatus]; adamantane + NAD(P)H + O2 -> 1-adamantanol + 2-adamantanol + NAD(P)+ + H2O [Methylococcus capsulatus]; beta-pinene + NAD(P)H + O2 -> 6,6-dimethylbicyclo[3.1.1]hept-2-ene-2-methanol + beta-pinene oxide + NAD(P)+ + H2O [Methylococcus capsulatus]; cis-1,3-dimethylcyclohexane + NAD(P)H + O2 -> 3,5-dimethylcyclohexanol + 1-cis-3-dimethylcyclohexanol + NAD(P)+ + H2O + 1-trans-3-dimethylcyclohexanol (product: 1-trans-3-dimethylcyclohexanol is produced in a low concentration) [Methylococcus capsulatus]; cis-1,4-dimethylcyclohexane + NAD(P)H + O2 -> 1-cis-4-dimethylcyclohexanol + NAD(P)+ + H2O + trans-2,5-dimethylcyclohexanol (product: trans-2,5-dimethylcyclohexanol is produced in a low concentration) [Methylococcus capsulatus]; cis-2-butene + NAD(P)H + O2 -> cis-2,3-epoxybutane + cis-2-buten-1-ol + 2-butanone + NAD(P)+ + H2O [Methylococcus capsulatus, Methylococcus capsulatus Bath]; heptane + NAD(P)H + O2 -> 1-heptanol + 2-heptanol + NAD(P)+ + H2O [Methylococcus capsulatus]; hexane + NAD(P)H + O2 -> 1-hexanol + 2-hexanol + NAD(P)+ + H2O [Methylococcus capsulatus]; methane + NAD(P)H + O2 -> methanol + NAD(P)+ + H2O [Methylococcus capsulatus, Methylococcus capsulatus Bath]; methylene cyclohexane + NAD(P)H + O2 -> 1-cyclohexane-1-methanol + methylene cyclohexane oxide + 4-hydroxymethylene cyclohexane + NAD(P)+ + H2O [Methylococcus capsulatus]; broad specificity [Methylococcus capsulatus, Methylococcus capsulatus Bath]; pentane + NAD(P)H + O2 -> 1-pentanol + 2-pentanol + NAD(P)+ + H2O [Methylococcus capsulatus]; styrene + NAD(P)H + O2 -> styrene epoxide + NAD(P)+ + H2O [Methylococcus capsulatus, Methylococcus capsulatus Bath]; trans-2-butene + NAD(P)H + O2 -> trans-2,3-epoxybutane + trans-2-buten-1-ol + NAD(P)+ + H2O [Methylococcus capsulatus, Methylococcus capsulatus Bath]
Cofactors: NADH [Methylococcus capsulatus]
Localisation: cytoplasm [Methylococcus capsulatus]

Colby, J.; Dalton, H. Characterization of the second prosthetic group of the flavoenzyme NADH-acceptor reductase (component C) of the methane mono-oxygenase from Methylococcus capsulatus (Bath) (1979), Biochem. J., 177, 903-908.
Organisms: Methylococcus capsulatus, Methylococcus capsulatus Bath
Substrates and products: ethene + NAD(P)H + O2 -> epoxyethane + NAD(P)+ + H2O [Methylococcus capsulatus, Methylococcus capsulatus Bath]; methane + NAD(P)H + O2 -> methanol + NAD(P)+ + H2O [Methylococcus capsulatus, Methylococcus capsulatus Bath]
Cofactors: FAD (protein C, reductase component: contains 1 mol FAD per mol protein) [Methylococcus capsulatus]; NADH [Methylococcus capsulatus]
Metals and ions: Iron (1 mol of [2Fe-2S(S-Cys)4]centre per mol protein) [Methylococcus capsulatus]; Iron (2 g-atom iron) [Methylococcus capsulatus]; Iron (characterization of [Fe2-S2] redox centre of component C) [Methylococcus capsulatus]
Inhibitors (-): 8-hydroxyquinoline (compound C not inhibited) [Methylococcus capsulatus]; Acetylene (component C not inhibited) [Methylococcus capsulatus]
Specific activity: 6 µmol/min/mg (purified protein C) [Methylococcus capsulatus]
Subunits: enzyme system consists of 3 protein components A, B, C [Methylococcus capsulatus]; component A is a hydroxylase [Methylococcus capsulatus]
Molecular weight: enzyme system consists of 3 protein components A, B, C [Methylococcus capsulatus]
pH optimum: 8.5-9 (component C) [Methylococcus capsulatus]
Temperature optimum: 45 °C (assay at) [Methylococcus capsulatus]
Stability: 5 mM thioglycollate, 5 mM dithiothreitol, 5 mM NADH stabilize component C at 0°C [Methylococcus capsulatus]
Purification: component C [Methylococcus capsulatus]

Enzyme: EC 1.14.13.25: methane monooxygenase (soluble).
Synonyms: methane hydroxylase, methane mono-oxygenase, methane monooxygenase hydroxylase, MMO, MMO Bath, MMOB, MMOH, MMOR, oxygenase, methane mono-, particulate methane monooxygenase, pMMO, sMMO, soluble methane monooxygenase, soluble methane monooxygenase hydroxylase
MetaCyc pathways: benzene degradation II (aerobic); ethene and chloroethene degradation; methane oxidation to methanol I; nitrite-dependent anaerobic methane oxidation; propene degradation
KEGG pathways: Chloroalkane and chloroalkene degradation; Metabolism of xenobiotics by cytochrome P450; Methane metabolism; Microbial metabolism in diverse environments
Colby 1977, Protein: Bath [Methylococcus capsulatus, Methylococcus capsulatus Bath]
Stirling 1979, Protein: Bath [Methylococcus capsulatus, Methylococcus capsulatus Bath]
Pilkington 1990, Protein: Bath [Methylococcus capsulatus, Methylococcus capsulatus Bath]
Pilkington 1990, Names used: MMO [Methylococcus capsulatus]
Pilkington 1991, Names used: MMO [Methylosinus sporium]
Lund 1985, Protein: Bath [Methylococcus capsulatus, Methylococcus capsulatus Bath]
Green 1985a, Protein: Bath [Methylococcus capsulatus, Methylococcus capsulatus Bath]
Green 1985a, Names used: MMO [Methylococcus capsulatus]
Green 1985b, Protein: Bath [Methylococcus capsulatus, Methylococcus capsulatus Bath]
Woodland 1984, Protein: Bath [Methylococcus capsulatus, Methylococcus capsulatus Bath]
Dalton 1990, Protein: Bath [Methylococcus capsulatus, Methylococcus capsulatus Bath]
Dalton 1990, Names used: MMO [Methylococcus capsulatus, Methylosinus trichosporium]
Colby 1976, Protein: Bath [Methylococcus capsulatus, Methylococcus capsulatus Bath]
Green 1989, Protein: Bath [Methylococcus capsulatus, Methylococcus capsulatus Bath]
Colby 1979, Protein: Bath [Methylococcus capsulatus, Methylococcus capsulatus Bath]